Pathway figure: Current Progress and Perspectives on Using Gold Compounds for the Modulation of Tumor Cell Metabolism
Paper: Current Progress and Perspectives on Using Gold Compounds for the Modulation of Tumor Cell Metabolism. Leiya Kou, et al. Front Chem. 2021;9:733463. PMC8382570, F2
Automatic matches of the figure's words to Mus musculus gene names (unchecked): Hk, Myc, Gapdh

Caption: Gold compounds inhibit glycolytic enzymes through the phosphoinositide 3-kinase (PI3K)/Akt signaling pathway and the Myc oncogene. They also directly inhibit the activity of glycolytic enzymes, thereby reducing lactate and ATP production, leading to anti-tumor effects Abbreviations: ALDO, aldolase; ENO1, enolase; GAPDH, glceraldehyde-3-phosphate dehydrogenase; GF, growth factor; GLUT, gulcose transporter; HK, hexokinase; LDH, Lactate dehyrogenase; PFK1, phosphofructokinase 1; PGI, phosphoglucoisomerase; PGK, phosphoglycerate kinase; PGM, phosphoglcerate mutase; PKM, pyruvate kinase.
